Reaction: 1,2-Diacyl-sn-glycerol (1,2-di-(11Z)-octadecenoyl, 18:1(11Z)/18:1(11Z)) (MNXM145577) + 1-(11Z)-octadecenoyl,2-(11Z)-octadecenoyl-sn-glycerol 3-phosphate (MNXM145833) = TG(18:1(11Z)/18:1(11Z)/18:1(11Z)) (MNXM146241) + 1-octadec-11-enoyl-sn-glycerol 3-phosphate (MNXM732146)
Not balanced or not checked.
Compounds:
- 1,2-Diacyl-sn-glycerol (1,2-di-(11Z)-octadecenoyl, 18:1(11Z)/18:1(11Z)) (MNXM145577; biggM:12dgr18111Z18111Z)
- 1-(11Z)-octadecenoyl,2-(11Z)-octadecenoyl-sn-glycerol 3-phosphate (MNXM145833; biggM:pa18111Z18111Z)
- TG(18:1(11Z)/18:1(11Z)/18:1(11Z)) (MNXM146241; chebi:171447), C57H104O6, charge 0, SMILES CCCCCC/C=C\CCCCCCCCCC(=O)OCC(COC(=O)CCCCCCCCC/C=C\CCCCCC)OC(=O)CCCCCCCCC/C=C\CCCCCC
- 1-octadec-11-enoyl-sn-glycerol 3-phosphate (MNXM732146; seedM:cpd15328)

The same reaction in each source database:
- ModelSEED: 1,2-Diacyl-sn-glycerol (1,2-di-(11Z)-octadecenoyl, 18:1(11Z)/18:1(11Z)) + 1-(11Z)-octadecenoyl,2-(11Z)-octadecenoyl-sn-glycerol 3-phosphate = 1-octadec-11-enoyl-sn-glycerol 3-phosphate + Triacylglycerol (18:1(11Z)/18:1(11Z)/18:1(11Z))

Names: phospholipid: diacylglycerol acyltransferase (18:1(11Z)); R_PLDAGAT18111Z18111Z18111Z2

Source identifiers: ModelSEED rxn35051
MetaNetX MNXR180810
